Proposed aliphatic  pathway regulatory model
Promoter-Based Integration in Plant Defense Regulation. Baohua Li, et al. Plant Physiol. 2014 Dec;166(4):1803-1820. PMC4256871, F1

Proposed aliphatic pathway regulatory model. A, Aliphatic biosynthetic pathway with structures and enzymes. Enzymes in black are ones with promoters included in this study. Those in gray were not cloned. The use of n indicates the number of carbons introduced to the side chain from the elongation cycle and can vary from 1 to 7. The promoters are color coded based on their pathway membership as follows: indolic s are pink, aliphatic regulatory genes are purple, and aliphatic peripheral genes are red. The aliphatic biosynthetic genes are parsed into the core pathway (green), elongation (blue), modifying (yellow), and seed specific (orange) to visualize regulation along the linear model of the pathway. B, A proposed model of aliphatic pathway regulation. In this model, the pathway is regulated by the JA pathway via the bHLH’s MYC2/MYC3/MYC4 interacting with the MYB28/MYB29/MYB76 proteins and binding the respective promoters. C, Transcriptional analysis of the aliphatic pathway in mutants missing the MYB28 and MYB29 s (blue) or MYC2/MYC3/MYC4 s (red). The value is shown as the relative value of the transcript in the mutant with the wild type set to 1 for each gene. The genes are ordered by their position in the biosynthetic pathway. The transcriptional data presented are from previous publications with full statistical analysis (; ). WT, Wild type JA-ILE, isoleucyl jasmonic acid; JAZ, jasmonate ZIM domain proteins; Coi1, Coronatine Insensitive1; BCAT4, BRANCHCHAIN AMINOTRANSFERASE4; BAT5, BILE ACID TRANSPORTER5; IMD3, ISOPROPYL MALATE DEHYDROGENASE3; MAM1, METHYLIOALKYLMALATE SYNTHASE1; IPMI1, ISOPROPYL MALATE ISOMERASE1; CYP, CYTOCHROME P450; GGP1, GAMMA GLUTAMYL PEPTIDASE1; GSOH, GLUCOSINOLATE HYDROXYLATION; GSOX1-5, GLUCOSINOLATE OXIDASE1-5; GSTF11, GLUTHATHIONE-S-TRANSFERASE11; CSLyase, CYSTEINE-S-CONJUGATE β-LYASE; UGT, UDP-GLYCOSYLTRANSFERASE; SOT, SULFUR TRANSFERASE; AOP3, ALKENYLHYDROXYPROPYL3; BZO1, BENZOYLOXY1.

Text mining of the figure suggests these Homo sapiens genes: MAML2, MYB, PPP1R12A, GLS, CD40LG, PRDX6, ABHD16A, MAML1
